Pathway figure: Principal pathways/compounds that show significant changes after the two priming inducers
Paper: Preparing to fight back: generation and storage of priming compounds. Victoria Pastor, et al. Front Plant Sci. 2014;5:295. PMC4068018, F9

Caption: Principal pathways/compounds that show significant changes after the two priming inducers. In priming experiments the stress is usually applied after 48 hpt. Rows represent the general changes after this period of time. Red shows the accumulated compounds and blue rows show the depleted compounds/pathways. TCA compounds are the main source for the synthesis of other metabolites playing a major role in defense. These compounds belong to the octadecanoid pathway (fatty acids) and amino acids. Both pathways are divided in subsequent pathways and compounds that are important in defense signaling and decide the final output when the plant meet the stress.
